Reaction: CO2 + NH4(+) + Atropaldehyde = H(+) + 3-Carbamoyl-2-phenylpropionaldehyde
Mass and charge balanced.
Compounds:
- CO2 (MNXM13; chebi:16526), CO2, charge 0, SMILES O=C=O
- NH4(+) (MNXM729302; chebi:28938), H4N, charge 1, SMILES [H][N+]([H])([H])[H]
- Atropaldehyde (MNXM8322; chebi:80590), C9H8O, charge 0, SMILES C=C(C=O)C1=CC=CC=C1
- H(+) (MNXM1; mnx:PROTON), H, charge 1, SMILES [H+]
- 3-Carbamoyl-2-phenylpropionaldehyde (MNXM3835; chebi:80586), C10H11NO3, charge 0, SMILES NC(=O)OCC(C=O)C1=CC=CC=C1

The same reaction in each source database:
- KEGG: 3-Carbamoyl-2-phenylpropionaldehyde <=> Atropaldehyde + CO2 + Ammonia
- ModelSEED: H+ + 3-Carbamoyl-2-phenylpropionaldehyde = CO2 + NH3 + Atropaldehyde

Names: R08308

Source identifiers: KEGG R08308, ModelSEED rxn12036
MetaNetX MNXR111860
